FCGR2C (Fc fragment of IgG, low affinity IIc, receptor for (CD32) (gene/pseudogene))
Signalling relations curated in SPIKE. Organism: Homo sapiens.

Interacts with: CRK [PMID 17474147]; NCOA1 [PMID 17474147]; PLCG1 [PMID 17474147]; GRB2 [PMID 17474147]; ERGIC2 (IP) [PMID 17785206]; SLK [PMID 17474147]; AHSA1 [PMID 17474147]; SRC [PMID 17474147]; NCK1 [PMID 17474147]; FYN [PMID 17474147]